Organism: not recorded
EC: 2.1.1.-

Reactions catalysed
Tetracenomycin B3 <=> Tetracenomycin E

Enzyme or complex: Tetracenomycin polyketide synthesis 8-O-methyl transferase TcmO (tcmO, UniProt A0A089XB61)